Application of cell membrane- and vesicle-based biomimetic nanodrugs in the nasoencephalic pathway for treating various neurological diseases
Cell Membrane- and Vesicle-Based Bionic Nanodrugs: Applications in Central Nervous System Diseases and Exploration of Nasal–Cerebral Delivery. Fan Ding, et al. Gels. 2025 Nov;11(11). PMC12651871, F4

Application of cell membrane- and vesicle-based biomimetic nanodrugs in the nasoencephalic pathway for treating various neurological diseases. (A) Catalase-loaded exosomes, after intranasal administration, are internalized by neurons and microglia in PD mice, exerting significant neuroprotective effects. (B) The Gas6-NV-NPs system is formed by modifying poly(lactic-co-glycolic acid) (PLGA) nanoparticles co-encapsulating rapamycin (RAP) and nicotinamide riboside (NR) with membranes from neural stem cells overexpressing glial cell line-derived neurotrophic factor (GDNF). This system targets pathological regions of AD, not only enhancing the phagocytic clearance of β-amyloid (Aβ) by microglia but also regulating microglia to an anti-inflammatory phenotype, achieving brain targeting and neuronal repair. (C) Macrophage membrane-coated liposomes (MM-Lip-Rg3/PNS) loaded with ginsenoside Rg3 and total saponins, by virtue of the affinity of macrophage membrane proteins for inflamed cerebral microvascular endothelial cells, cross the BBB to exert neuroprotective effects, addressing inflammation and tissue damage after ischemia. (D) Poly(lactic-co-glycolic acid) (PLGA) nanoparticles loaded with temozolomide (TMZ) and coated with U251 glioma cell membranes (NP-MB), combined with the nasoencephalic drug delivery pathway, enhance the targeting to GBM cells, thereby achieving effective treatment (Created in BioRender, Ding, F (2025) https://BioRender.com/h1hyqty)
